# ZAP70
Type: protein
Organism: Homo sapiens
Identifier: P43403
Protein name: Tyrosine-protein kinase ZAP-70

Curated causal relations that act on it:
- CD3 (complex: CD3D, CD3E, CD3G, CD247) up-regulates the activity of ZAP70 by binding.
  Evidence (PMID 1423621; Chlorocebus aethiops): We have recently identified a 70 kd tyrosine phosphoprotein (ZAP-70) that associates with zeta and undergoes tyrosine phosphorylation following TCR stimulation Moreover, tyrosine phosphorylation and association of ZAP-70 with zeta require the presence of src family PTKs and provide a potential mechanism by which the src family PTKs and ZAP-70 may interact to mediate TCR signal transduction.
- FCRL3 (Fc receptor-like protein 3) up-regulates the activity of ZAP70 by binding.
  Evidence (PMID 12051764; in vitro): Tyrosine phosphorylation of SPAP2a by c-Src and in vitro. Tyrosine-phosphorylated SPAP2 is specifically associated with SH2 domain-containing tyrosine kinases Syk and Zap70 and SH2 domain-containing tyrosine phosphatases SHP-1 and SHP-2. Site-specific mutagenesis studies revealed that tyrosyl residues 650 and 662 embedded in the ITIMs are responsible for the binding of Syk and Zap70 while tyrosyl residues 692 and 722 embedded in the ITIMs are involved in interactions with SHP-1 and SHP-2.
- LCK (Tyrosine-protein kinase Lck) up-regulates the activity of ZAP70 by binding; target modified by phosphorylation:Tyr319.
  Evidence (PMID 10318843; Homo sapiens): Phosphopeptide encompassing the motif harboring tyr319, ysdp, interacted with lcksh2;tyr319-mediated binding of the sh2 domain of lck is crucial for zap-70 activation and consequently for the propagation of the signaling cascade leading to t-cell activation
  Evidence (PMID 8798643; Homo sapiens): Phosphopeptide encompassing the motif harboring tyr319, ysdp, interacted with lcksh2;tyr319-mediated binding of the sh2 domain of lck is crucial for zap-70 activation and consequently for the propagation of the signaling cascade leading to t-cell activation
- PTCRA (Pre T-cell antigen receptor alpha) up-regulates the activity of ZAP70 by binding.
  Evidence (PMID 1717999; Homo sapiens, T-lymphocyte): Stimulation of the T-cell antigen receptor (TCR) leads to tyrosine phosphorylation of a number of cellular proteins, including phospholipase C (PLC) gamma 1 and the TCR zeta chain. We describe here a 70-kDa tyrosine phosphoprotein (ZAP-70) that associates with zeta within 15 sec following TCR stimulation. The phosphorylation of ZAP-70 and its association with zeta is independent of the other TCR chains
- RHOH (Rho-related GTP-binding protein RhoH) up-regulates the activity of ZAP70 by binding.
  Evidence (PMID 17028588; Homo sapiens, JURKAT cell): These findings suggest that RhoH is a critical regulator of thymocyte development and TCR signaling by mediating recruitment and activation of Zap70.
- STOML2 (Stomatin-like protein 2, mitochondrial) up-regulates the activity of ZAP70 by binding.
  Evidence (PMID 18641330; Homo sapiens): In these studies, we also found that SLP-2 interacted with Lck, ZAP70, LAT, and PLC-gamma1 during the 30-min period following stimulation in vitro The SLP-2-associated pool of these molecules became phosphorylated/activated in a sequential manner, a profile compatible with their temporal involvement in early TCR signalling.
- VAV1 (Proto-oncogene vav) up-regulates the activity of ZAP70 by binding.
  Evidence (PMID 9151714; Homo sapiens, hematopoietic stem cell): In summary, we demonstrate here that Y315 in ZAP-70 is required to interact with the Vav SH2 domain, and is critical for ZAP-70–mediated gene activation.
- PTPRG (Receptor-type tyrosine-protein phosphatase gamma) up-regulates the activity of ZAP70 by dephosphorylation at Tyr315 (MPMDTSVyESPYSDP), Tyr319 (TSVYESPySDPEELK), Tyr292 (DTLNSDGyTPEPARI).
  Evidence (PMID 25624455; in vitro): PTPRG activation by the P1-WD peptide affected the tyrosine phosphorylation of several signaling molecules. Data analysis identified 31 molecules whose phosphorylation was modified in a statistically significant manner (Table I). inhibition of ABL1, BMX, BTK, DAB1, ITGB1, JAK2, KDR, KIT, LIMK1, MET, PDGFRB, SHC1, and VCL correlates with tyrosine dephosphorylation. In contrast, SRC inhibition correlates with hyperphosphorylation of the inhibitory Tyr530 residue and with dephosphorylation of the activatory Tyr419. Moreover, CDK2 and CTTN inhibition correlates with a hyperphosphorylation of the inhibitory Tyr15 and Tyr470, respectively. In contrast, a subgroup of 13 proteins, including BLNK, DOK2, ERBB2, GRIN2B, INSR, PDGFRA, PRKCD, PXN, STAT1, STAT2, STAT3, STAT5A, and ZAP70, appears to be activated by PTPRG activity.
- DLG1 (MAGUK scaffold protein DLG1) up-regulates the activity of ZAP70 by phosphorylation at Tyr493 (LGADDSYyTARSAGK).
  Evidence (PMID 34960191; Homo sapiens, JURKAT cell): Immunoblot analysis showed that phosphorylation of the activating ZAP70 kinase domain residue Tyr 493 was decreased in the DLG1 KD cells. Similarly, the Tyr 319 residue of ZAP70 and Tyr 83 residue of TCR- ζ also showed reduced phosphorylation.
- FYN (Tyrosine-protein kinase Fyn) up-regulates the activity of ZAP70 by phosphorylation.
  Evidence (PMID 23150273; Homo sapiens): Subsequently, Lck and Fyn phosphorylate and activate the Syk family kinase ZAP-70 when it is recruited to the phosphorylated ITAM motifs xref .
- LCK (Tyrosine-protein kinase Lck) up-regulates the activity of ZAP70 by phosphorylation at Tyr319 (TSVYESPySDPEELK), Tyr493 (LGADDSYyTARSAGK), Tyr492 (ALGADDSyYTARSAG), Tyr474 (VLLVNRHyAKISDFG).
  Evidence (PMID 10202147; in vitro; done): In this report, we identify Tyr319 as a functionally important phosphorylation site in the ZAP-70 interdomain B region. Phosphorylation of Tyr319 promoted the association of ZAP-70 with the SH2 domains of two key signaling molecules, Lck and PLC-gamma1. These studies suggest that Tyr319 phosphorylation is required for the assembly of a ZAP-70-containing signaling complex that leads to the activation of the PLC-gamma1- and Ras-dependent signaling cascades in antigen-stimulated T cells.
  Evidence (PMID 8756661; in vitro): these data suggest that phosphorylation of ZAP-70 is initiated by a heterologous trans-phosphorylation of ZAP-70 by Lck on Tyr- 493.
  Evidence (PMID 7961936; Homo sapiens, JURKAT cell): We show that ZAP-70 has a primary autophosphorylation site at Tyr-292, with a secondary site at Tyr-126. We also show additional phosphorylation at Tyr-69, Tyr-178, Tyr-492, and Tyr-493 upon the addition of the protein tyrosine kinase, p56lck.
  Evidence (PMID 7642520; Homo sapiens, T-lymphocyte): When expressed in COS cells, Y493F-mutated ZAP-70 demonstrated normal basal kinase activity, but, unlike wild type ZAP-70, could not be activated by tyrosine phosphorylation induced by incubation with pervanadate or by co-expression of constitutively activated Lck
  Evidence (PMID 10037717; Mus musculus, T-lymphocyte): the protein tyrosine kinase (PTK) ZAP-70 is rapidly phosphorylated on several tyrosine residues, presumably by two mechanisms: an autophosphorylation and a trans-phosphorylation by the Src-family PTK Lck. we demonstrate that phosphorylation of Tyr319 is required for the positive regulation of ZAP-70 function
  Evidence (PMID 9685404; Homo sapiens, JURKAT cell): We show that ZAP-70 has a primary autophosphorylation site at Tyr-292, with a secondary site at Tyr-126. We also show additional phosphorylation at Tyr-69, Tyr-178, Tyr-492, and Tyr-493 upon the addition of the protein tyrosine kinase, p56lck
- SRC (Proto-oncogene tyrosine-protein kinase Src) up-regulates the activity of ZAP70 by phosphorylation.
  Evidence (PMID 34161759; Homo sapiens): In the cluster, Zap70 will be rapidly phosphorylated by active Src and slowly phosphorylated by autoinhibited, inactive Src. We provide evidence that clusters harbor a positive feedback loop among Zap70, LAT, and Src-family kinases that binds phosphorylated LAT and further activates Zap70.
- ZAP70 (Tyrosine-protein kinase ZAP-70) up-regulates the activity of ZAP70 by phosphorylation at Tyr319 (TSVYESPySDPEELK), Tyr126 (RDAMVRDyVRQTWKL), Tyr493 (LGADDSYyTARSAGK), Tyr492 (ALGADDSyYTARSAG), Tyr315 (MPMDTSVyESPYSDP), Tyr292 (DTLNSDGyTPEPARI).
  Evidence (PMID 10037717; Homo sapiens, JURKAT cell): We show here that Tyr315 and Tyr319 in the interdomain B of ZAP-70 are autophosphorylated in vitro and become phosphorylated in vivo upon TCR triggering. Moreover, by mutational analysis, we demonstrate that phosphorylation of Tyr319 is required for the positive regulation of ZAP-70 function.
  Evidence (PMID 7961936; Homo sapiens, JURKAT cell): We show that ZAP-70 has a primary autophosphorylation site at Tyr-292, with a secondary site at Tyr-126. We also show additional phosphorylation at Tyr-69, Tyr-178, Tyr-492, and Tyr-493 upon the addition of the protein tyrosine kinase, p56lck. By comparative two-dimensional phosphopeptide mapping, we show that ZAP-70 isolated from Jurkat T cells also autophosphorylates at Tyr-292 and Tyr-126
  Evidence (PMID 16049944; Homo sapiens): Zap-70 is modified by auto-phosphorylation of various tyrosine residues and is activated by specific phosphorylation of the tyrosine residue y-493
  Evidence (PMID 8756661; Homo sapiens): The data further support a model in which ZAP-70 is first phosphorylated by Lck at Tyr-493 to upregulate the catalytic activity of ZAP-70. This in turn per- mits additional phosphorylation of ZAP-70 mediated, in part, by autophosphorylation at sites including Tyr-292 and -492
  Evidence (PMID 11828374; Homo sapiens, JURKAT cell): We show here that Tyr315 and Tyr319 in the interdomain B of ZAP-70 are autophosphorylated in vitro and become phosphorylated in vivo upon TCR triggering. Moreover, by mutational analysis, we demonstrate that phosphorylation of Tyr319 is required for the positive regulation of ZAP-70 function.
- PTPN22 (Tyrosine-protein phosphatase non-receptor type 22) down-regulates ZAP70 by dephosphorylation at Tyr493 (LGADDSYyTARSAGK).
  Evidence (PMID 16461343; Homo sapiens, HEK-293 cell): Native ptpn22 dephosphorylated lck and zap70 at their activating tyrosine residues tyr-394 and tyr-493, respectively, but not at the regulatory tyrosines tyr-505 (lck) or tyr-319 (zap70).
- PTPN22 (Tyrosine-protein phosphatase non-receptor type 22) down-regulates the activity of ZAP70 by dephosphorylation at Tyr493 (LGADDSYyTARSAGK).
  Evidence (PMID 16461343; Homo sapiens): In vitro experiments with purified recombinant proteins demonstrated that PTPN22-D195A/C227S interacted directly with activated Lck, Zap70, and TCRzeta, confirming the initial substrate trap results. Native PTPN22 dephosphorylated Lck and Zap70 at their activating tyrosine residues Tyr-394 and Tyr-493, respectively, but not at the regulatory tyrosines Tyr-505 (Lck) or Tyr-319 (Zap70). Native PTPN22 also dephosphorylated TCRzeta in vitro and in cells, and its substrate trap variant co-immunoprecipitated with TCRzeta when both were coexpressed in 293T cells, establishing TCRzeta as a direct substrate of PTPN22.
- PTPN6 (Tyrosine-protein phosphatase non-receptor type 6) down-regulates ZAP70 by dephosphorylation.
  Evidence (PMID 10458769; Homo sapiens, T-lymphocyte): We propose that shp1 can dephosphorylate sites in zap-70 and syk that are involved in coupling these kinases to downstream signaling cascades, including erk2 and elements of the il-2 gene.
- MAPK14 (Mitogen-activated protein kinase 14) down-regulates the activity of ZAP70 by phosphorylation at Thr293 (TLNSDGYtPEPARIT).
  Evidence (PMID 29440413; Homo sapiens, T-lymphocyte): We have found that T cell p38 MAP kinase (MAPK), which is directly phosphorylated and activated by ZAP-70 downstream of the TCR, in turn phosphorylates Thr-293 in the interdomain B region of ZAP-70. These results identify a tight negative feedback loop in which ZAP-70-activated p38 reciprocally phosphorylates ZAP-70 and destabilizes the signaling complex.
- LCK (Tyrosine-protein kinase Lck) acts, with unknown effect, on ZAP70 by phosphorylation at Tyr69 (ERQLNGTyAIAGGKA), Tyr178 (EEAERKLySGAQTDG).
  Evidence (PMID 7961936; Homo sapiens, JURKAT cell): We show that ZAP-70 has a primary autophosphorylation site at Tyr-292, with a secondary site at Tyr-126. We also show additional phosphorylation at Tyr-69, Tyr-178, Tyr-492, and Tyr-493 upon the addition of the protein tyrosine kinase, p56lck.